Pathway figure: Novel mechanism of enhancing IRE1Alpha-XBP1 signalling via the PERK-ATF4 pathway
Paper: Novel mechanism of enhancing IRE1α-XBP1 signalling via the PERK-ATF4 pathway. Akio Tsuru, et al. Sci Rep. 2016;6:24217. PMC4823713, F5
Candidate Homo sapiens genes, from OCR of the figure and alias matching: ATF6, EIF2AK3, ATF4

Caption: Under ER stress, ATF6 promotes the transcription of XBP1 gene, and the transcript XBP1u mRNA is spliced by IRE1α to produce XBP1s mRNA. PERK induces ATF4 translation, which induces IRE1α expression (in this paper). Increased IRE1α protein improves the efficiency of XBP1 mRNA splicing (in this paper). In other words, PERK increases the ratio of XBP1s to XBP1u, whereas ATF6 increases the sum of XBP1u and XBP1s.
